Curated chemical-gene interactions, Comparative Toxicogenomics Database
Organism: organism not stated

Interactions in context:
- the compound analog inhibits the reaction [DuP 697 results in decreased activity of PTGS2 protein] (PMID 14510637)
- the compound analog promotes the reaction [Flufenamic Acid results in decreased activity of PTGS2 protein] (PMID 14510637)
- the compound analog promotes the reaction [Ibuprofen results in decreased activity of PTGS2 protein] (PMID 14510637)
- the compound analog promotes the reaction [Naproxen results in decreased activity of PTGS2 protein] (PMID 14510637)
- the compound analog promotes the reaction [Niflumic Acid results in decreased activity of PTGS2 protein] (PMID 14510637)
- the compound analog promotes the reaction [nimesulide results in decreased activity of PTGS2 protein] (PMID 14510637)

Compound: genapol X 080 (MeSH C116996)
